Complex: TRPM8 homotetramer
Species: Homo sapiens
Database: CORUM
Description: TRPM8 is a non-selective Ca2+-permeable transient receptor potential (TRP) channel. It belongs to the TRPM (melastatin) family that comprises eight members (TRPM1-8) that are involved in processing different stimuli, including temperature, taste, pressure, changes in osmolality, and oxidative stress.
Functions: calcium ion transmembrane transport
Drugs: The known agonists (?)menthol (Levomenthol), icilin and eucalyptol caused increases in [Ca2+]i in móuse TRPM8-transfected HEK293 cells (PMID: 14757700).
Purification: x-ray crystallography
Reference: PMID 32532587

Subunits (1):
- TRPM8 (transient receptor potential cation channel subfamily M member 8): Transient receptor potential cation channel subfamily M member 8; 4 copies
